# Module M42: DNA topological change

Organism: Escherichia coli str. K-12 substr. MG1655
Source: Abasy Atlas
Method: natural decomposition of the regulatory network into locally independent modules

Genes:
- cspA: CspA DNA-binding transcriptional activator
- gyrA: DNA gyrase, subunit A

Enriched processes: DNA topological change (GO:0006265, q = 2.1e-02); DNA unwinding involved in DNA replication (GO:0006268, q = 2.6e-02); chromosome segregation (GO:0007059, q = 4.4e-02); response to cold (GO:0009409, q = 4.0e-02); transcription antitermination (GO:0031564, q = 3.8e-02); negative regulation of DNA-templated transcription, termination (GO:0060567, q = 2.1e-02)
